slc2a12 (ZFIN:ZDB-GENE-040426-1513)
GO-CAM causal activity model. Organism: Danio rerio.

Annotated activities:
- slc2a12 acts causally upstream of or within glucose import in response to insulin stimulus [mutant phenotype: PMID 25326603]
- slc2a12 acts causally upstream of or within heart contraction [mutant phenotype: PMID 25326603]
- slc2a12 acts causally upstream of or within heart valve morphogenesis [mutant phenotype: PMID 25326603]
- slc2a12 acts causally upstream of or within heart development [mutant phenotype: PMID 25326603]